A KEGG ortholog group

[Diseases]
  Progressive myoclonic epilepsy (H00810)

[Functional classification]
  KEGG Orthology (KO) > Brite Hierarchies > Protein families: genetic information processing > Transcription factors
  KEGG Orthology (KO) > Brite Hierarchies > Protein families: genetic information processing > Chromosome and associated proteins
  Transcription factors > Eukaryotic type > Zinc finger > Cys2His2 PRDM
  Chromosome and associated proteins > Eukaryotic type > Histone modification proteins > HMTs (histone methyltransferases) > HKMTs (histone lysine methyltransferases)

This ortholog is PR domain zinc finger protein 8.
KEGG ortholog K20797
Symbol: PRDM8
EC: 2.1.1.-

[Genes in model organisms]
  Homo sapiens (human): PRDM8
  Mus musculus (house mouse): Prdm8
  Drosophila melanogaster (fruit fly): CG13287
  Rattus norvegicus (rat): Prdm8
  Danio rerio (zebrafish): prdm8a, znf488, prdm8b

[References]
  Turnbull J et al. Early-onset Lafora body disease. Brain 135:2684-98 (2012) doi:10.1093/brain/aws205
